Category: Cytosol;Nuclear membrane
Organism: Homo sapiens
Source: HPA subcellular, main location

Members (9):
- AARSD1, DIRAS3, FAM169A, MCM3AP, MX1, PRNP, RAP1GAP2, SLA, SULT1E1